Polypeptide chain elongation in Debaryomyces hansenii (strain ATCC 36239 / CBS 767 / BCRC 21394 / JCM 1990 / NBRC 0083 / IGC 2968) (Yeast) (Torulaspora hansenii)

Class: Protein biosynthesis

Member: Elongation factor G, mitochondrial, gene MEF1 (DEHA2E14520g), UniProt Q6BPD3
  Location: Mitochondrion
  Function: Mitochondrial GTPase that catalyzes the GTP-dependent ribosomal translocation step during translation elongation. During this step, the ribosome changes from the pre-translocational (PRE) to the post-translocational (POST) state as the newly formed A-site-bound peptidyl-tRNA and P-site-bound deacylated tRNA move to the P and E sites, respectively. Catalyzes the coordinated movement of the two tRNA molecules, the mRNA and conformational changes in the ribosome.
  Evidence for the pathway: by sequence model
